PSG7
Organism: Homo sapiens
Protein name: Pregnancy-specific beta-1-glycoprotein 7

Receptors in cell-cell communication lists:
- DCC (Netrin receptor DCC): listed by Cellinker (via LIANA), ICELLNET v2, LIANA consensus, NicheNet v2; PMID 32822567
- DSCAM (Cell adhesion molecule DSCAM): listed by Cellinker (via LIANA), ICELLNET v2, LIANA consensus, NicheNet v2; Cell adhesion; PMID 32822567
- CLEC4A (C-type lectin domain family 4 member A): listed by Cellinker (via LIANA), LIANA consensus, NicheNet v2
- FGFR4 (Fibroblast growth factor receptor 4): listed by Cellinker (via LIANA), NicheNet v2